microRNA: hsa-miR-92a-2-5p
Species: Homo sapiens
Database: miRTarBase
Content: experimentally tested microRNA to target interactions; genes are those of the organism named

Weak evidence from HITS-CLIP, PMID 19536157 (7):
- FEM1A (fem-1 homolog A)
- MAPK8IP2 (mitogen-activated protein kinase 8 interacting protein 2)
- MGAT5 (alpha-1,6-mannosylglycoprotein 6-beta-N-acetylglucosaminyltransferase)
- NKIRAS2 (NFKB inhibitor interacting Ras like 2)
- SLFN12 (schlafen family member 12)
- SOWAHA (sosondowah ankyrin repeat domain family member A)
- XRCC5 (X-ray repair cross complementing 5)

Weak evidence from HITS-CLIP, PMID 23313552 (2):
- TEX261 (testis expressed 261)
- MTA1 (metastasis associated 1)

Weak evidence from HITS-CLIP, PMID 23824327 (11):
ENTPD5, HAUS5, MIOX, MRPS16, RIF1, RRP36, SLC38A7, SP110, TMEM239, TNFAIP8, YIPF4

Weak evidence from HITS-CLIP, PMID 24906430 (2):
- TRIOBP (TRIO and F-actin binding protein)
- UBLCP1 (ubiquitin like domain containing CTD phosphatase 1)

Weak evidence from HITS-CLIP, PMID 27418678 (2):
- GLI2 (GLI family zinc finger 2)
- ZC3H12D (zinc finger CCCH-type containing 12D)

Weak evidence from HITS-CLIP, PMID 28735896 (1):
MRNIP

Weak evidence from PAR-CLIP, PMID 20371350 (9):
- ANKRD13B (ankyrin repeat domain 13B)
- CELSR2 (cadherin EGF LAG seven-pass G-type receptor 2)
- CPNE2 (copine 2)
- GPR173 (G protein-coupled receptor 173)
- PRELP (proline and arginine rich end leucine rich repeat protein)
- SLC35E2A (solute carrier family 35 member E2A (pseudogene))
- TOB2 (transducer of ERBB2, 2)
- YKT6 (YKT6 vesicular SNARE protein)
- ZNF703 (zinc finger protein 703)

Weak evidence from PAR-CLIP, PMID 21572407 (3):
ADM, MARCHF9, TNRC18P2

Weak evidence from PAR-CLIP, PMID 22012620 (1):
- IER5 (immediate early response 5)

Weak evidence from PAR-CLIP, PMID 22100165 (1):
- KCNN3 (potassium calcium-activated channel subfamily N member 3)

Weak evidence from PAR-CLIP, PMID 23446348 (16):
DFFA GDI1 KCNE3 NFIB ORAI2 OTUD6A PEX26 PPP1R9B RDH11 SETBP1 SGPL1 SLIT1 TMED4 VPS8 ZBTB47 ZNF799

Weak evidence from PAR-CLIP, PMID 23592263 (94):
ABCC6, AGO2, APH1A, AR, ARRB1, ASB16, B3GALNT2, BBC3, BCL7A, BRPF1, CALR, CAMK2A, CAPN15, CARD10, CASKIN1, CAVIN1, CDH6, CSTF2, DDA1, DDX39B, DDX6, DIRAS1, DLGAP3, DYRK2, EFNA1,
EPN1, FARSA, FIBCD1, FOSL1, FOXRED2, FTSJ3, GATAD2A, GFER, GRINA, GXYLT2, HAPSTR1, HDGF, HEMK1, IP6K1, KCTD2, KMT2D, MEF2D, MEX3A, MFRP, MID1IP1, MRPL12, MSN, MTHFD2, MTHFR, NAA50,
NDOR1, NFIX, NID1, NKX2-2, PEDS1, PEDS1-UBE2V1, PKNOX2, PLEKHA3, PRRC2B, RAB15, RALGAPA2, REXO1, RHOXF2B, RICTOR, RNF11, RNPS1, RRAD, RREB1, SAMD4B, SDF4, SESTD1, SHISA6, SIX5, SLC27A1, SLC35H1,
SPART, SPATA6, STMN3, STOML3, SUMO1, TBC1D25, THBS1, TIMCC, TMEM50A, TMEM81, TRAF6, TXLNA, UBE2V1, VPS72, VSIR, YWHAZ, ZER1, ZNF561, ZNF8

Weak evidence from PAR-CLIP, PMID 24398324 (7):
PHLDA3, ZBTB22, CREB3L2, PCGF3, RFWD3, HOXC6, GIGYF1

Weak evidence from PAR-CLIP, PMID 26701625 (76):
- ACACA (acetyl-CoA carboxylase alpha)
- ADGRL1 (adhesion G protein-coupled receptor L1)
- AP1B1 (adaptor related protein complex 1 subunit beta 1)
- AP2M1 (adaptor related protein complex 2 subunit mu 1)
- ARC (activity regulated cytoskeleton associated protein)
- ARL4C (ARF like GTPase 4C)
- CAPS (calcyphosine)
- CASKIN2 (CASK interacting protein 2)
- CBX6 (chromobox 6)
- CD276 (CD276 molecule)
- CFL1 (cofilin 1)
- CNBP (CCHC-type zinc finger nucleic acid binding protein)
- CPSF7 (cleavage and polyadenylation specific factor 7)
- CSK (C-terminal Src kinase)
- CTXN1 (cortexin 1)
- DGCR8 (DGCR8 microprocessor complex subunit)
- DIAPH1 (diaphanous related formin 1)
- DOT1L (DOT1 like histone lysine methyltransferase)
- E2F4 (E2F transcription factor 4)
- FGF19 (fibroblast growth factor 19)
- FZR1 (fizzy and cell division cycle 20 related 1)
- G6PD (glucose-6-phosphate dehydrogenase)
- GET3 (guided entry of tail-anchored proteins factor 3, ATPase)
- GINS3 (GINS complex subunit 3)
- GLIS2 (GLIS family zinc finger 2)
- GPS1 (G protein pathway suppressor 1)
- GTPBP1 (GTP binding protein 1)
- HIC2 (HIC ZBTB transcriptional repressor 2)
- KLF13 (KLF transcription factor 13)
- KMT2A (lysine methyltransferase 2A)
- LARP1 (La ribonucleoprotein 1, translational regulator)
- LUZP1 (leucine zipper protein 1)
- MAP2K3 (mitogen-activated protein kinase kinase 3)
- MARCKSL1 (MARCKS like 1)
- MIDN (midnolin)
- MLLT1 (MLLT1 super elongation complex subunit)
- MNT (MAX network transcriptional repressor)
- NACC1 (nucleus accumbens associated 1)
- NFIC (nuclear factor I C)
- NLE1 (notchless homolog 1)
- NUDT3 (nudix hydrolase 3)
- ONECUT3 (one cut homeobox 3)
- PABPN1 (poly(A) binding protein nuclear 1)
- PEA15 (proliferation and apoptosis adaptor protein 15)
- PKM (pyruvate kinase M1/2)
- PLD3 (phospholipase D family member 3)
- PLEKHM1 (pleckstrin homology and RUN domain containing M1)
- POLR2E (RNA polymerase II, I and III subunit E)
- PRSS8 (serine protease 8)
- PSAP (prosaposin)
- PTK7 (protein tyrosine kinase 7 (inactive))
- PTPN6 (protein tyrosine phosphatase non-receptor type 6)
- RBCK1 (RANBP2-type and C3HC4-type zinc finger containing 1)
- RHOA (ras homolog family member A)
- RNF185 (ring finger protein 185)
- RNF40 (ring finger protein 40)
- RPS6KA4 (ribosomal protein S6 kinase A4)
- SCAMP4 (secretory carrier membrane protein 4)
- SECISBP2L (SECIS binding protein 2 like)
- SENP2 (SUMO specific peptidase 2)
- SETD1B (SET domain containing 1B, histone lysine methyltransferase)
- SFN (stratifin)
- SH3BP1 (SH3 domain binding protein 1)
- SPRY4 (sprouty RTK signaling antagonist 4)
- SSU72 (SSU72 homolog, RNA polymerase II CTD phosphatase)
- STK35 (serine/threonine kinase 35)
- TCF3 (transcription factor 3)
- TFAP4 (transcription factor AP-4)
- TIMM50 (translocase of inner mitochondrial membrane 50)
- TMEM54 (transmembrane protein 54)
- TNRC6B (trinucleotide repeat containing adaptor 6B)
- TULP3 (TUB like protein 3)
- USP12 (ubiquitin specific peptidase 12)
- ZFP36 (ZFP36 zinc finger CCCH-type)
- ZNF251 (zinc finger protein 251)
- ZNF764 (zinc finger protein 764)

Weak evidence from PAR-CLIP, PMID 27292025 (11):
- TESPA1 (thymocyte expressed, positive selection associated 1)
- NDUFB11 (NADH:ubiquinone oxidoreductase subunit B11)
- RPL14 (ribosomal protein L14)
- ATL2 (atlastin GTPase 2)
- SLC6A4 (solute carrier family 6 member 4)
- KDM6B (lysine demethylase 6B)
- RHOB (ras homolog family member B)
- MDK (midkine)
- CLASP1 (cytoplasmic linker associated protein 1)
- GIPC1 (GIPC PDZ domain containing family member 1)
- TLN1 (talin 1)

Weak evidence from qRT-PCR, PMID 24955218 (4):
- BCL2L11 (BCL2 like 11)
- FAS (Fas cell surface death receptor)
- TP53 (tumor protein p53)
- MYC (MYC proto-oncogene, bHLH transcription factor)
